Organism: Chromobacterium violaceum (strain ATCC 12472 / DSM 30191 / JCM 1249 / CCUG 213 / NBRC 12614 / NCIMB 9131 / NCTC 9757 / MK)

Member: Phosphate acyltransferase, gene plsX (CV_3417), UniProt Q7NSK6, EC 2.3.1.274
  a fatty acyl-[ACP] + phosphate = an acyl phosphate + holo-[ACP] [RHEA:42292]
  Location: Cytoplasm
  Function: Catalyzes the reversible formation of acyl-phosphate (acyl-PO(4)) from acyl-[acyl-carrier-protein] (acyl-ACP). This enzyme utilizes acyl-ACP as fatty acyl donor, but not acyl-CoA.
  Evidence for the pathway: by sequence model
Member: Glycerol-3-phosphate acyltransferase, gene plsY (CV_3688), UniProt Q7NRU2, EC 2.3.1.275
  an acyl phosphate + sn-glycerol 3-phosphate = a 1-acyl-sn-glycero-3-phosphate + phosphate [RHEA:34075]
  Location: Cell inner membrane; Multi-pass membrane protein
  Function: Catalyzes the transfer of an acyl group from acyl-phosphate (acyl-PO(4)) to glycerol-3-phosphate (G3P) to form lysophosphatidic acid (LPA). This enzyme utilizes acyl-phosphate as fatty acyl donor, but not acyl-CoA or acyl-ACP.
  Evidence for the pathway: by sequence model

Pathway: phospholipid metabolism (lipid metabolism) in Chromobacterium violaceum (strain ATCC 12472 / DSM 30191 / JCM 1249 / CCUG 213 / NBRC 12614 / NCIMB 9131 / NCTC 9757 / MK).
